Zyxin/ajuba
Organism: Homo sapiens
Source: UniProt family, family

Members (6):
- AJUBA, LIMD1, LPP, TRIP6, WTIP, ZYX